Putative model for mechanism of rotavirus NSP1-mediated proviral function
Rotavirus Nonstructural Protein 1 Suppresses Virus-Induced Cellular Apoptosis To Facilitate Viral Growth by Activating the Cell Survival Pathways during Early Stages of Infection   . Parikshit Bagchi, et al. J Virol. 2010 Jul;84(13):6834-6845. PMC2903281, F8

Putative model for mechanism of rotavirus NSP1-mediated proviral function. The model is based on past (dashed arrows) and present (solid arrows) results, as summarized in the Discussion. In brief, stimulation of rotavirus growth may result from either subversion of IFN signaling by NSP1 protein, as well as the suppression of premature apoptosis by the NSP1-dependent PI3K→Akt→ NF-κB pathway. Both pathways may act independently of each other and may also cross talk at one or more steps.

Text mining of the figure suggests these Homo sapiens genes: AKT1, PIK3CA, AKT3, CASP7, NFKB2, CASP8, PIK3R5, PIK3R4, CASP4, NFKB1, REL, SH2D3A, CASP2, PIK3R3, CASP5, AKT2, CASP3, PIK3CB, PIK3CG, CASP14, CASP6, IFNA1, RELA, CASP12, PIK3R6, RELB, CASP9, CASP10, CASP1, GSK3B, PIK3CD
